Reaction: hydron (CHEBI:15378) + L-histidine zwitterion (CHEBI:57595) => carbon dioxide (CHEBI:16526) + histaminium (CHEBI:58432)

Catalytic residues:
- Phe196 (Phe195 in PDB 1pya chain F, CATH 3.50.20.10), main-N: electrostatic stabiliser, hydrogen bond donor
- Glu198 (Glu197 in PDB 1pya chain F, CATH 3.50.20.10): hydrogen bond acceptor, hydrogen bond donor, proton acceptor, proton donor
- Asp64 (Asp63 in PDB 1pya chain A, CATH 4.10.510.10): steric role
- Ser82 (Ser81 in PDB 1pya chain E, CATH 4.10.510.10), C-term: hydrogen bond acceptor, hydrogen bond donor, proton acceptor, proton donor
- Tyr63 (Tyr62 in PDB 1pya chain A, CATH 4.10.510.10): hydrogen bond acceptor, hydrogen bond donor, proton acceptor, proton donor
- Glu67 (Glu66 in PDB 1pya chain A, CATH 4.10.510.10): activator, hydrogen bond acceptor
- Ser83 (X1 in PDB 1pya chain F), ptm, Pyr: covalently attached, electrofuge, electron pair acceptor, electron pair donor, electrophile, hydrogen bond acceptor, hydrogen bond donor, proton acceptor, proton donor, proton relay

Mechanism proposal 1 (rating 3 of 3): The binding site contains two pockets, one for the imidazole group, and another one for the carboxyl -COOMe group. The mechanism of histidine decarboxylation can be divided into three parts i) forming the Schiff base ii) decarboxylation/reprotonation iii) breaking the Schiff base. The substrate first condenses with the pyruvoyl residue Prv-82 to form a Schiff base in which the substrate amine nitrogen is bonded to the alpha-carbon of Prv. As the carboxyl group of the substrate is removed, its negative charge passes to the alpha-carbon of the substrate, creating a transient carbanion. The Schiff base acts as a bridge - permitting resonance stabilisation of this alpha-carbon bond by the cofactor (acts as an electron sink). After the release of carbon dioxide, the alpha-carbon captures a proton from a suitable donor and the product is now ready to be freed by hydrolysis of the Schiff base.
Step 1. The C-terminal serine deprotonates the amine of the substrate, which attacked the terminal carbonyl carbon of the PTM pyruvoyl residue in the first step of a Schiff base formation. The oxyanion deprotonates Tyr62.
Step 2. Tyr62 deprotonates the newly formed secondary amine, which causes the elimination of water with concomitant deprotonation of the C-terminal serine residue, forming the Schiff base.
Step 3. The intermediate undergoes decarboxylation, with double bond rearrangement in which the pyruvoyl moiety acts as an electron sink.
Step 4. The oxyanion formed initiates double bond rearrangement that results in the deprotonation of Glu197F at the CA position of the covalently attached histamine.
Step 5. The C-terminal serine residue deprotonates water, which in turn attacks the imine carbon in a nucleophilic addition, the nitrogen deprotonates Tyr62.
Step 6. Tyr62 deprotonates the hydroxyl group of the pyruvoyl residue, which eliminated the histamine substrate with concomitant deprotonation of the C-terminal residue.
Step 7. Glu197F deprotonates water in an inferred step.
Chemical components: bimolecular nucleophilic addition, enzyme-substrate complex formation, intermediate terminated, inferred reaction step, overall product formed, native state of enzyme regenerated, enzyme-substrate complex cleavage, unimolecular elimination by the conjugate base, intermediate collapse, decarboxylation, bimolecular elimination, schiff base formed, intermediate formation, proton transfer
References: (PMID:8490030); (PMID:2197977); (PMID:2745463); (PMID:11243783); (PMID:18756395)

The enzyme is histidine decarboxylase (EC 4.1.1.22), M-CSA entry 49. Reference protein: hdcA (P00862) of Lactobacillus sp. (strain 30a).
Histidine decarboxylasses from Lactobacillus 30a is the best-studied of a class of enzyme which utilise the covalently bound cofactor, pyruvate. Models of the active site with and without the bound substrate analogue, histidine methyl ester (HisOMe), or the product, histamine, have been produced. Comparison of native and ligand-bound structures reveals no widespread differences in conformation but does reveal motion of a few key residues. The native enzyme is an (alpha-beta)6 "hexamer". Two trimers bind bottom-to-bottom across a crystallographic dyad, forming a dumbell-shaped hexamer with cavities at either end.
